beta-D-Glucosyl-2-coumarate (cpd03071) in ModelSEED biochemistry

formula C15H17O8, charge -1, mass 325.0; SMILES O=C([O-])/C=C/c1ccccc1O[C@@H]1O[C@H](CO)[C@@H](O)[C@H](O)[C@H]1O; InChIKey GVRIYIMNJGULCZ-ZMKUSUEASA-M

Synonyms: (2E)-3-[2-(ss-D-glucopyranosyloxy)phenyl]prop-2-enoate; 2-O-(beta-D-glucosyl)-2-hydroxycinnamate; trans-beta-D-Glucosyl-2-hydroxycinnamate; trans-beta-D-glucosyl-2-hydroxycinnamate; trans-beta-D-glucosyl-2-hydroxycinnamate anion; trans-beta-D-glucosyl-2-hydroxycinnamate(1-)

KEGG C05158; MetaCyc CPD-459; ChEBI 58181

Formed in:
- UDP-glucose + trans-2-Hydroxycinnamate => UDP + H+ + beta-D-Glucosyl-2-coumarate (rxn02634, EC 2.4.1.114)
- UDP-glucose + 2-Coumarate <=> UDP + H+ + beta-D-Glucosyl-2-coumarate (rxn13978)
- trans-2-Hydroxycinnamate + UDP-GLUCOSE => UDP + H+ + beta-D-Glucosyl-2-coumarate (rxn17499, EC 2.4.1.114)
Consumed in:
- beta-D-Glucosyl-2-coumarate <=> beta-D-Glucosyl-2-coumarinate (rxn03203, EC 5.2.1.-)